Pathway: D-ribose degradation
Organism: Lacticaseibacillus casei (strain BL23) (Lactobacillus casei)

Class: Carbohydrate metabolism

Sub-pathway: D-ribose 5-phosphate from beta-D-ribopyranose
Step 1 of 2: D-ribose pyranase, gene rbsD (LCABL_03220), UniProt B3W789, EC 5.4.99.62
  beta-D-ribopyranose = beta-D-ribofuranose [RHEA:25432]
  Location: Cytoplasm
  Function: Catalyzes the interconversion of beta-pyran and beta-furan forms of D-ribose.
  Evidence for the pathway: by sequence model
